progesterone biosynthesis

Organisms with evidence: Homo sapiens, Mycobacterium tuberculosis H37Rv
Source: MetaCyc
The source copy stores no step order; order and directions below are inferred from shared metabolites.

Identifier: PWY-7299
Pathway class: Hormone, Neurotransmitter, and Signaling Molecule Biosynthesis
Part of: superpathway of steroid hormone biosynthesis
Expected taxonomic range: Metazoa

Reaction steps:
1. pregnenolone + NAD+ <=> pregn-5-ene-3,20-dione + NADH + H+ (EC 1.1.1.145; RXN66-353)
   enzyme: pregnenolone 3-dehydrogenase [Homo sapiens], encoded by HSD3B2 (P26439); located in membrane, endoplasmic reticulum, mitochondrion
   enzyme: pregnenolone dehydrogenase [Mycobacterium tuberculosis], encoded by hsdD (Rv1106c); located in cytosol
   enzyme: pregnenolone 3-dehydrogenase [Homo sapiens], encoded by HSD3B1 (P14060); located in endoplasmic reticulum, membrane, mitochondrion
2. pregn-5-ene-3,20-dione => progesterone (EC 5.3.3.1; RXN66-354)
   enzyme: progesterone isomerase [Homo sapiens], encoded by HSD3B2 (P26439); located in membrane, endoplasmic reticulum, mitochondrion
   enzyme: preg-5-en-3,20-dione isomerase [Mycobacterium tuberculosis], encoded by hsdD (Rv1106c); located in cytosol
   enzyme: progesterone isomerase [Homo sapiens], encoded by HSD3B1 (P14060); located in endoplasmic reticulum, membrane, mitochondrion

Genes (3): HSD3B2, hsdD, HSD3B1
